# β-alanine degradation I (BETA-ALA-DEGRADATION-I-PWY)

Organism: Pseudomonas aeruginosa PAO1
Source: PAMDB

## Proteins
4-aminobutyrate aminotransferase (gabT, PA0266); methylmalonate-semialdehyde dehydrogenase (mmsA, PA3570)

## Metabolites
NAD+; coenzyme+A; acetyl-CoA; CO2; NADH; 2-oxoglutarate; beta-alanine; malonate+semialdehyde; L-glutamate